GLYAT: pathway-derived functional interactions
Reactome functional interaction network. Organism: Homo sapiens.

GLYAT is acted on by [expression control] EGR1, SP1, WT1.